apilimod
Chlorocebus aethiops, Comparative Toxicogenomics Database, MeSH C504227

Effects on cell and tissue processes:
- [apilimod co-treated with camostat] results in decreased viral entry into host cell, in Vero Cells (PMID 34406858)
- [apilimod co-treated with nafamostat] results in decreased viral entry into host cell, in Vero Cells (PMID 34406858)
- [apilimod results in decreased viral entry into host cell] which results in decreased viral life cycle, in Vero Cells (PMID 32878932)
